# Fur regulon

Organism: Xanthomonas axonopodis pv. citri str. 306
Source: RegPrecise 3
Regulator type: Transcription factor
Regulation mode: repressor (activator)
Size: 19 genes in 11 operons
Method: comparative genomics reconstruction; positions are relative to the first gene's start codon

Regulated operons:
Operon pfeA
  Site: ATTTGAGAATGAATCGCATCT at -177 (score 4.9)
  pfeA (XAC3620): Outer membrane receptor for ferrienterochelin, TonB-dependent
Operon fpvA
  Site: AAACGATAACGATTTACATTT at -175 (score 5.6)
  fpvA (XAC0176): Putative receptor for Fe(III)-coprogen, Fe(III)-ferrioxamine B and Fe(III)-rhodotrulic acid, TonB-dependent
Operon fhuA
  Site: ATTTGATAACCATTCCCATTA at -28 (score 5.2)
  fhuA (XAC1435): Outer membrane receptor proteins, mostly Fe transport, TonB-dependent
Operon fpr
  Site: AAATGAGAGTTCATCTCATTT at -71 (score 5.5)
  fpr (XAC1458): Ferredoxin--NADP(+) reductase (EC 1.18.1.2)
Operon fhuE
  Site: AAATGTGAATCATTCCCATTA at -120 (score 6)
  fhuE (XAC3370): Outer membrane receptor for ferric coprogen and ferric-rhodotorulic acid, TonB-dependent
Operon hemP-hemR-XAC0824
  Sites: AAATGAGAATGGCTCTTGATC at -26 (score 4.9); AAATGAGAATGGTTATTATTT at -2 (score 6.1)
  hemP (XAC0822): Hemin uptake protein HemP
  hemR (XAC0823): Hemin uptake system outer membrane receptor, TonB-dependent
  XAC0824: Hemin transport protein
Operon COG1272
  Site: CGATGCGAATCGCTCGCAATT at -37 (score 4.3)
  COG1272 (XAC3043): Predicted membrane protein hemolysin III homolog
Operon fhuA-piuC-XAC2943-pepSY-COG3656
  Site: AAAGAAGAATGATTTGCATTT at -252 (score 5.5)
  fhuA (XAC2941): Ferrichrome-iron receptor, TonB-dependent
  piuC (XAC2942): Iron-uptake factor PiuC
  XAC2943: FOG: TPR repeat, SEL1 subfamily
  pepSY (XAC2944): putative transmembrane PepSY family protein
  COG3656 (XAC2945): Predicted periplasmic protein
Operon bfr
  Site: AACTGATCACGATTCGCGTTC at -80 (score 4.4)
  bfr (XAC0493): Bacterioferritin
Operon bfd
  Site: AATTGACACCTATTCTCGTTT at -73 (score 5)
  bfd (XAC0492): Bacterioferritin-associated ferredoxin
Operon feoA-feoB-XF0934
  Site: AATTGAGAACCATTCCTAACA at -35 (score 4.6)
  feoA (XAC1854): Ferrous iron transport protein A
  feoB (XAC1855): Ferrous iron transport protein B
  XF0934 (XAC1856): conserved hypothetical protein

Biological process: Iron homeostasis
Effector: Iron ion, (Fe2+)
Regulator family: FUR
Regulator locus tag: XAC1517
Regulog: Fur - Xanthomonadales
